Type: synthetic organic, approved drug

Targets:
alpha glucosidase [GAA] (inhibitor, inhibition; pIC50 6.5; human; PMID 18595718)
maltase-glucoamylase [MGAM] (inhibitor, inhibition; pKi 6.0; human; PMID 20970346)
maltase-glucoamylase [Mgam] (inhibitor, inhibition; pKi 6.0-6.7; mouse; Inhibition across MGAM catalytic subunits; PMID 21669536)

Ligand: miglitol